One lipid class (a kind of Isogloboside iGb3Cer), from SwissLipids.
SMILES: [C@H]([C@@H](CCCCCCCCCCCCCCC)O)(NC(=O)*)CO[C@@H]1O[C@@H]([C@@H](O[C@H]2[C@@H]([C@@H](O[C@@H]3[C@@H]([C@H]([C@@H](O)[C@H](O3)CO)O)O)[C@H]([C@@H](CO)O2)O)O)[C@@H]([C@H]1O)O)CO

The entry described above is Isogloboside iGb3Cer (d18:0).